MNXR165110: reaction in the MetaNetX namespace

Reaction: UDP + H(+) + dihydroosmaronin = UDP-alpha-D-glucose + (S)-4-hydroxy-3-methylbutanenitrile
Mass and charge balanced.
Compounds:
- UDP (MNXM1102128; chebi:58223), C9H11N2O12P2, charge -3, SMILES O=C1C=CN([C@@H]2O[C@H](COP(=O)([O-])OP(=O)([O-])[O-])[C@@H](O)[C@H]2O)C(=O)N1
- H(+) (MNXM1; mnx:PROTON), H, charge 1, SMILES [H+]
- dihydroosmaronin (MNXM819523; metacycM:CPD-22483), C11H19NO6, charge 0, SMILES C[C@@H](CC#N)CO[C@@H]1O[C@H](CO)[C@@H](O)[C@H](O)[C@H]1O
- UDP-alpha-D-glucose (MNXM1364019; chebi:58885), C15H22N2O17P2, charge -2, SMILES O=C1C=CN([C@@H]2O[C@H](COP(=O)([O-])OP(=O)([O-])O[C@H]3O[C@H](CO)[C@@H](O)[C@H](O)[C@H]3O)[C@@H](O)[C@H]2O)C(=O)N1
- (S)-4-hydroxy-3-methylbutanenitrile (MNXM819522; metacycM:CPD-22482), C5H9NO, charge 0, SMILES C[C@H](CO)CC#N
EC numbers: 2.4.1.M52

The same reaction in each source database:
- MetaCyc RXN-20863: UDP-alpha-D-glucose + (S)-4-hydroxy-3-methylbutanenitrile => dihydroosmaronin + UDP + H+
